# Fludazonium chloride (USAN/INN)
KEGG drug D04204

Properties
  Formula: C26H20Cl4FN2O2. Cl
  Exact mass: 585.9951
  Mol weight: 588.70

Efficacy
  Anti-infective (topical)

Cross-references
  CAS: 53597-28-7
  PubChem: 47206150
  LigandBox: D04204
  NIKKAJI: J244.892K
